Caption: The structure of S-adenosyl-l-methionine (AdoMet). (B) Homocysteine (Hcy) and homocystine. Hcy is a monomer, and homocystine is an Hcy dimer. (C) Metabolic pathways of AdoMet and Hcy. The circled numbers correspond to enzymatic reactions: 1, AdoMet decarboxylase; 2, AdoMet-dependent; MT, methyltransferase; 3, Gly-N-MT; 4, S-adenosyl-l-homocysteine (AdoHcy) hydrolase; 5, cystathione β-synthase; 6, betaine Hcy MT; 7, MTHF reductase; 8, AdoMet synthetase; 9, cystathione γ-lase. The AdoMet, AdoHcy, and Hcy pathway is emphasized in bold. ATP, adenosine triphosphate; Cys, cysteine; DMG, dimethyl-glycine; Gly, glycine; Met, methionine; MS, methyltetrahydrofolate-Hcy MT; MTHF, methyltetrahydrofolate; Pi, inorganic phosphate; PPi, inorganic diphosphate; PLP, pyridoxal phosphate; Sar, sarcosine; THF, tetrahydrofolate.
Paper: Dietary Supplement S-Adenosyl-l-Methionine (AdoMet) Effects on Plasma Homocysteine Levels in Healthy Human Subjects: A Double-Blind, Placebo-Controlled, Randomized Clinical Trial. Michael A. Thompson, et al. J Altern Complement Med. 2009 May;15(5):523-529. PMC2875864, FIG. 1. (A)
Pathway figure: The structure of S-adenosyl-l-methionine (AdoMet)
